Organisms with evidence: Methanocaldococcus jannaschii, Pyrococcus furiosus, Chlamydia trachomatis, Escherichia coli str. K-12 substr. MG1655, Lathyrus oleraceus
Source: MetaCyc
The source copy stores no step order; order and directions below are inferred from shared metabolites.

Reactions in order:
1. GTP + H2O => 7,8-dihydroneopterin 2',3'-cyclic phosphate + formate + diphosphate + H+ (EC 3.5.4.39)
   enzyme: GTP cyclohydrolase IV [Methanocaldococcus jannaschii], encoded by mptA (MJ0775); cofactors: Fe2+
2. 7,8-dihydroneopterin 2',3'-cyclic phosphate + H2O => H+ + 7,8-dihydroneopterin 3'-phosphate (EC 3.1.4.56)
   enzyme: 7,8-dihydro-D-neopterin 2',3'-cyclic phosphate phosphodiesterase (7,8-dihydroneopterin 3'-phosphate-forming) [Methanocaldococcus jannaschii], encoded by mptB (MJ0837); cofactors: Fe2+
3. 7,8-dihydroneopterin 3'-phosphate => 6-(hydroxymethyl)-7,8-dihydropterin + glycolaldehyde phosphate (EC 4.1.2.59)
   enzyme: dihydroneopterin phosphate aldolase [Pyrococcus furiosus], encoded by PF1278; cofactors: Mg2+
4. 6-(hydroxymethyl)-7,8-dihydropterin + ATP => H+ + (7,8-dihydropterin-6-yl)methyl diphosphate + AMP (EC 2.7.6.3)
   enzyme: ATP:2-amino-4-hydroxy-6-hydroxymethyl-7,8-dihydropteridine 6-diphosphotransferase, gene not recorded (protein HPPK/DHPS subunit); activated by Mg2+; inhibited by 7,8-dihydropteroate (competitive), EDTA
   enzyme: 2-amino-4-hydroxy-6-hydroxymethyldihydropteridine pyrophosphokinase [Chlamydia trachomatis], encoded by folKP (CT_613)
   enzyme: 2-amino-4-hydroxy-6-hydroxymethyldihydropteridine diphosphokinase [Escherichia coli], encoded by folK (b0142); cofactors: Mg2+; located in cytosol
   enzyme: 6-hydroxymethyl-7,8-dihydropterin pyrophosphokinase [Methanocaldococcus jannaschii], encoded by mptE (MJ1634); cofactors: Mg2+
   enzyme: 2-amino-4-hydroxy-6-hydroxymethyldihydropteridine diphosphokinase [Pisum sativum], encoded by HPPK/DHPS

Genes (7): mptA, mptB, PF1278, folKP, folK, mptE, HPPK/DHPS

The pathway described above is: 6-hydroxymethyl-dihydropterin diphosphate biosynthesis V (Pyrococcus)

Identifier: PWY-7853
Pathway class: 6-Hydroxymethyl-Dihydropterin Diphosphate Biosynthesis
Expected taxonomic range: Thermococci
